L10_leader - Thermotogales
Thermotogales, RegPrecise 3

Biological process: Ribosome biogenesis
Regulator family: RF00557
Regulator type: RNA regulatory element
Genomes: Thermotoga sp. RQ2 (2 genes); Thermotoga maritima MSB8 (2 genes); Thermotoga neapolitana DSM 4359 (2 genes); Fervidobacterium nodosum Rt17-B1 (2 genes); Thermotoga petrophila RKU-1 (2 genes); Thermosipho melanesiensis BI429 (2 genes); Petrotoga mobilis SJ95 (2 genes); Thermotoga lettingae TMO (2 genes); Thermosipho africanus TCF52B (2 genes); Thermotogales bacterium TBF 19.5.1 (2 genes); Thermotoga naphthophila RKU-10 (2 genes)

Regulated gene orthologs, most conserved first:
- rplJ (LSU ribosomal protein L10p (P0)): 11 of 11 genomes (TRQ2_0479, TM0456, CTN_0217, Fnod_1784, Tpet_0464, Tmel_0504, Pmob_0357, Tlet_0475, THA_1347, Kole_1840, Tnap_0238)
- rplL (LSU ribosomal protein L7/L12 (P1/P2)): 11 of 11 genomes (TRQ2_0478, TM0457, CTN_0216, Fnod_1783, Tpet_0463, Tmel_0503, Pmob_0356, Tlet_0476, THA_1346, Kole_1839, Tnap_0239)
